Possible Mus musculus genes, matched automatically to the figure's text: Tnf, Th, ag

Caption: Pathogenesis of PR3+ AAV—plausible mechanisms:Predisposition is likely a multifactorial process, influenced by (A) environmental factors, for example exposure to smoke, dust and radiations and/or (B) molecular mimicry due to exposure of antigens from bacteria, for example S. aureus derived cPR3 peptides and/or (C) genetic factors including HLA‐DPB1*04:01 and endogenous exposure of autoantigens by increased NETosis and defects in clearance of apoptotic bodies and/or (D) other infections due to known/unknown agents. Immune triggering includes activation of CD4+ T cells following recognition of cPR3/PR3/other antigens presented on APCs complexed with HLA‐DP. Such T cells can differentiate into either tissue‐resident memory cells or effector cells (Th1, Th17, TFH) and perform various effector functions, including helping B cells in generating cPR3/PR3‐specific antibodies. Disease development: Neutrophils can be activated and release endogenous PR3 (stored in azurophilic granules) to their membrane or by generating net‐like structures to engage the neighbouring endothelial cells. This membrane form of PR3 has been proposed to be a major antigenic target in the disease. Dying cells can trigger different levels of disease manifestations ranging from tissue damage to inflammation and granuloma formation. Organ manifestations include ear, nose, throat, upper respiratory tract, lungs, cardiovascular system or kidneys, and affected sites can have cell infiltrates containing pathogenic T and B cells as well as innate immune cells secreting pro‐inflammatory cytokines. Treatment strategies: The clinical goal is drug‐free remission. Higher relapse rates associate with specific organ manifestations and PR3‐ANCA titres. DMARDs or cyclophosphamide can potently reduce inflammation, and complement system component C5a blocking is a new pathway under investigation. To completely avoid relapse, a strategy to eradicate the disease‐specific immune memory would be warranted, for example by targeting the autoreactive cells. However, these cells are still incompletely explored
Paper: Proteinase 3 Autoreactivity in Anti‐Neutrophil Cytoplasmic Antibody–associated vasculitis—Immunological versus clinical features. Ravi K. Sharma, et al. Scand J Immunol. 2020 Nov;92(5):e12958. PMC7685112, Figure 2
Pathway figure: Proteinase 3 Autoreactivity in Anti‐Neutrophil Cytoplasmic Antibody–associated vasculitis—Immunological versus clinical features
